Tfap2d (MGI:MGI:2153466)
Organism: Mus musculus
Type: Gene Ontology causal activity model

Annotated activities:
- Tfap2d has DNA-binding transcription factor activity, RNA polymerase II-specific [mutant phenotype: PMID 21858141]
- Tfap2d has RNA polymerase II transcription regulatory region sequence-specific DNA binding [direct assay: PMID 21858141]
- Tfap2d acts causally upstream of or within positive regulation of transcription by RNA polymerase II (input Pou4f3) [direct assay: PMID 21858141]
- Tfap2d acts causally upstream of or within positive regulation of DNA-templated transcription [direct assay: PMID 11522791]
- Tfap2d acts causally upstream of or within inferior colliculus development (results in development of inferior colliculus) [mutant phenotype: PMID 21858141]
- Tfap2d acts causally upstream of or within negative regulation of neuron apoptotic process (occurs in midbrain) [mutant phenotype: PMID 21858141]
- Tfap2d acts causally upstream of or within positive regulation of transcription by RNA polymerase II (input Bhlhe23) [direct assay: PMID 21858141]
- Tfap2d has protein binding; input Tfap2d [physical interaction: PMID 11522791]
- Tfap2d has protein binding; input Tfap2a [physical interaction: PMID 11522791]
Other statements:
- Tfap2d (part of transcription regulator complex) [physical interaction: PMID 11522791]